Protoheme biosynthesis in Francisella tularensis subsp. novicida (strain ATCC 15482 / CCUG 33449 / U112)

Class: Porphyrin-containing compound metabolism

Sub-pathway: protoheme from protoporphyrin-IX
Step 1 of 1: Ferrochelatase, gene hemH (FTN_1120), UniProt A0Q6Z1, EC 4.98.1.1
  heme b + 2 H(+) = protoporphyrin IX + Fe(2+) [RHEA:22584]
  Location: Cytoplasm
  Function: Catalyzes the ferrous insertion into protoporphyrin IX.
  Evidence for the pathway: by sequence model
